Mitochondrial distribution and inheritance in yeast
Organism: Saccharomyces cerevisiae S288C
Type: Gene Ontology causal activity model

Steps, upstream to downstream:
1. activity of MMR1 [mutant phenotype: PMID 35281729]
   is causally upstream of or within step 2 (intracellular distribution of mitochondria) [mutant phenotype: PMID 35281729]
2. intracellular distribution of mitochondria
   part of: mitochondrion inheritance [PMID 35281729]
3. activity of MFB1 [mutant phenotype: PMID 35281729]
   is causally upstream of or within step 4 (intracellular distribution of mitochondria) [mutant phenotype: PMID 35281729]
4. intracellular distribution of mitochondria
   part of: mitochondrion inheritance [PMID 35281729]
5. activity of NUM1 [mutant phenotype: PMID 26839174]
   is causally upstream of or within step 6 (intracellular distribution of mitochondria) [mutant phenotype: PMID 26839174]
6. intracellular distribution of mitochondria
   part of: mitochondrion inheritance [PMID 26839174]
7. activity of MFB1 [mutant phenotype: PMID 26839174]
   is causally upstream of or within step 8 (intracellular distribution of mitochondria) [mutant phenotype: PMID 26839174]
8. intracellular distribution of mitochondria
   part of: mitochondrion inheritance [PMID 26839174]
9. activity of NUM1 [mutant phenotype: PMID 23341591]
   is causally upstream of or within step 10 (intracellular distribution of mitochondria) [mutant phenotype: PMID 23341591]
10. intracellular distribution of mitochondria
   part of: mitochondrion inheritance [PMID 23341591]
11. activity of FZO1 [genetic interaction: PMID 23341591]
   is causally upstream of or within step 12 (intracellular distribution of mitochondria) [genetic interaction: PMID 23341591]
12. intracellular distribution of mitochondria
   part of: mitochondrion inheritance [PMID 23341591]
13. activity of DNM1 [genetic interaction: PMID 23341591]
   is causally upstream of or within step 14 (intracellular distribution of mitochondria) [genetic interaction: PMID 23341591]
14. intracellular distribution of mitochondria
   part of: mitochondrion inheritance [PMID 23341591]
15. activity of MDM36 [mutant phenotype: PMID 20505073]
   is causally upstream of or within intracellular distribution of mitochondria [mutant phenotype: PMID 20505073]
16. activity of NUM1 [mutant phenotype: PMID 20505073]
   is causally upstream of or within intracellular distribution of mitochondria [mutant phenotype: PMID 20505073]
17. activity of MMR1 [mutant phenotype: PMID 22119524]
   is causally upstream of or within step 18 (intracellular distribution of mitochondria) [mutant phenotype: PMID 22119524]
18. intracellular distribution of mitochondria
   part of: mitochondrion inheritance [PMID 22119524]
19. small GTPase binding, enabled by MYO2 [physical interaction: PMID 12391144]
   part of: intracellular distribution of mitochondria (part of mitochondrion inheritance) [PMID 12391144]
20. activity of YPT11 [mutant phenotype: PMID 12391144]
   is causally upstream of or within step 21 (intracellular distribution of mitochondria) [mutant phenotype: PMID 12391144]
21. intracellular distribution of mitochondria
   part of: mitochondrion inheritance [PMID 12391144]
22. activity of MYO2 [mutant phenotype: PMID 15201867]
   is causally upstream of or within step 23 (intracellular distribution of mitochondria) [mutant phenotype: PMID 15201867]
23. intracellular distribution of mitochondria
   part of: mitochondrion inheritance [PMID 15201867]
24. activity of MMR1 [mutant phenotype: PMID 15201867]
   is causally upstream of or within step 25 (intracellular distribution of mitochondria) [mutant phenotype: PMID 15201867]
25. intracellular distribution of mitochondria
   part of: mitochondrion inheritance [PMID 15201867]
26. activity of YPT11 [genetic interaction: PMID 15201867]
   is causally upstream of or within step 27 (intracellular distribution of mitochondria) [genetic interaction: PMID 15201867]
27. intracellular distribution of mitochondria
   part of: mitochondrion inheritance [PMID 15201867]
28. phosphatidylinositol-4,5-bisphosphate binding, enabled by NUM1 [direct assay: PMID 15023338]
Other statements:
- MFB1
- MMR1
- MMR1 (located in cortical endoplasmic reticulum) [direct assay: PMID 22119524]
- MYO2
- NUM1
- YPT11
- intracellular distribution of mitochondria
- mitochondrion inheritance
- molecular_function

Gene products: DNM1, FZO1, MDM36, MFB1, MMR1, MYO2, NUM1, YPT11